# WASH complex, variant WASHC1/WASHC2
Organism: Mus musculus
Complex Portal accession: CPX-1177
Also called: WASP and Scar homologue complex; WASH regulatory complex; SHRC

Acts as a nucleation-promoting factor to stimulate the Arp2/3 complex to mediate actin polymerisation and create patches of actin filaments on early endosomes that may be involved in the production and/or scission of endosomal tubules. The complex is required for the trafficking of specific proteins as actin filaments also mediate myosin-driven short-range movement of proteins within endosomal compartments. The WASH complex is recruited to endosomes by the retromer complex.

Properties: The complex is maintained in an inactive conformation through inter- and intramolecular interactions that can be disrupted by specific signal inputs leading to release of the inhibited VCA domain of Washc1 and subsequent activity towards Arp2/3.

Gene Ontology: early endosome membrane (GO:0031901); WASH complex (GO:0071203); regulation of Arp2/3 complex-mediated actin nucleation (GO:0034315); endosomal transport (GO:0016197)

Components:
Washc4 (WASH complex subunit 4, UniProt Q3UMB9)
Washc2 (WASH complex subunit 2, UniProt Q6PGL7)
Washc5 (WASH complex subunit 5, UniProt Q8C2E7)
Washc1 (WASH complex subunit 1, UniProt Q8VDD8)
Washc3 (WASH complex subunit 3, UniProt Q9CR27)

Evidence: biological system reconstruction evidence based on inference from background scientific knowledge used in manual assertion (ECO:0005547)
References: PMID 18159949, PMID 23721880